Cucurbitacins
Rattus norvegicus, Comparative Toxicogenomics Database, MeSH D054728

Effects on cell and tissue processes:
- [acetosulfame affects metabolic process] which results in increased abundance of Cucurbitacins, in Feces (PMID 35588986)
